Reaction catalysed:
- cytidine(34) in tRNA(Ile2) + L-lysine + ATP = lysidine(34) in tRNA(Ile2) + AMP + diphosphate + H(+)
Rhea reactions: cytidine(34) in tRNA(Ile2) + L-lysine + ATP = lysidine(34) in tRNA(Ile2) + AMP + diphosphate + H(+) (RHEA:43744)
Cofactors recorded on its proteins: Mg(2+) (3)

Swiss-Prot proteins (322 in 322 organisms):
- Acinetobacter baylyi (strain ATCC 33305 / BD413 / ADP1): tilS (Q6F880)
- Actinobacillus pleuropneumoniae serotype 3 (strain JL03): tilS (B0BRD5)
- Actinobacillus pleuropneumoniae serotype 5b (strain L20): tilS (A3N2I9)
- Actinobacillus pleuropneumoniae serotype 7 (strain AP76): tilS (B3GYM3)
- Actinobacillus succinogenes (strain ATCC 55618 / DSM 22257 / CCUG 43843 / 130Z): tilS (A6VNE4)
- Agrobacterium fabrum (strain C58 / ATCC 33970) (Agrobacterium tumefaciens (strain C58)): tilS (Q8U9L7)
- Alkalilimnicola ehrlichii (strain ATCC BAA-1101 / DSM 17681 / MLHE-1): tilS (Q0A7K1)
- Anaplasma marginale (strain St. Maries): tilS (Q5P9R1)
- Aquifex aeolicus (strain VF5): tilS (O67728)
- Aromatoleum aromaticum (strain DSM 19018 / LMG 30748 / EbN1) (Azoarcus sp. (strain EbN1)): tilS (Q5P2I9)
- Aster yellows witches'-broom phytoplasma (strain AYWB): tilS (Q2NIN4)
- Azoarcus olearius: tilS (A1K3X8)
- Bacillus anthracis: tilS (Q81VX7)
- Bacillus cereus (strain ATCC 10987 / NRS 248): tilS (Q73FE5)
- Bacillus cereus (strain ATCC 14579 / DSM 31 / CCUG 7414 / JCM 2152 / NBRC 15305 / NCIMB 9373 / NCTC 2599 / NRRL B-3711): tilS (Q81J84)
- Bacillus cereus (strain ZK / E33L): tilS (Q63HD6)
- Bacillus licheniformis (strain ATCC 14580 / DSM 13 / JCM 2505 / CCUG 7422 / NBRC 12200 / NCIMB 9375 / NCTC 10341 / NRRL NRS-1264 / Gibson 46): tilS (Q65PF4)
- Bacillus subtilis (strain 168): tilS (P37563)
- Bacillus thuringiensis subsp. konkukian (strain 97-27): tilS (Q6HPV4)
- Bacteroides fragilis (strain YCH46): tilS (Q64WF9)
- Bacteroides thetaiotaomicron (strain ATCC 29148 / DSM 2079 / JCM 5827 / CCUG 10774 / NCTC 10582 / VPI-5482 / E50): tilS (Q8A7D1)
- Bartonella henselae (strain ATCC 49882 / DSM 28221 / CCUG 30454 / Houston 1) (Rochalimaea henselae): tilS (Q6G5P5)
- Bartonella quintana (strain Toulouse) (Rochalimaea quintana): tilS (Q6FYQ5)
- Bartonella tribocorum (strain DSM 28219 / CCUG 45778 / CIP 105476 / IBS 506): tilS (A9IYI2)
- Bdellovibrio bacteriovorus (strain ATCC 15356 / DSM 50701 / NCIMB 9529 / HD100): tilS (Q6MLS8)
- Beutenbergia cavernae (strain ATCC BAA-8 / DSM 12333 / CCUG 43141 / JCM 11478 / NBRC 16432 / NCIMB 13614 / HKI 0122): tilS (C5BYK3)
- Bifidobacterium animalis subsp. lactis (strain AD011): tilS (B8DWC0)
- Bifidobacterium longum (strain DJO10A): tilS (B3DR08)
- Bifidobacterium longum (strain NCC 2705): tilS (Q8G3S4)
- Bifidobacterium longum subsp. infantis (strain ATCC 15697 / DSM 20088 / JCM 1222 / NCTC 11817 / S12): tilS (B7GP48)
- Blochmanniella floridana: tilS (Q7VRC9)
- Blochmanniella pennsylvanica (strain BPEN): tilS (Q493B5)
- Bordetella bronchiseptica (strain ATCC BAA-588 / NCTC 13252 / RB50) (Alcaligenes bronchisepticus): tilS (Q7WLK7)
- Bordetella parapertussis (strain 12822 / ATCC BAA-587 / NCTC 13253): tilS (Q7W859)
- Bordetella pertussis (strain Tohama I / ATCC BAA-589 / NCTC 13251): tilS (Q7VX92)
- Borrelia garinii subsp. bavariensis (strain ATCC BAA-2496 / DSM 23469 / PBi) (Borreliella bavariensis): tilS (Q65ZY6)
- Borreliella afzelii (strain PKo) (Borrelia afzelii): tilS (Q0SM64)
- Borreliella burgdorferi (strain ATCC 35210 / DSM 4680 / CIP 102532 / B31) (Borrelia burgdorferi): tilS (O51728)
- Borreliella burgdorferi (strain ZS7) (Borrelia burgdorferi): tilS (B7J0N4)
- Bradyrhizobium diazoefficiens (strain JCM 10833 / BCRC 13528 / IAM 13628 / NBRC 14792 / USDA 110): tilS (Q9XBG6)
- Bradyrhizobium sp. (strain BTAi1 / ATCC BAA-1182): tilS (A5ERG8)
- Brucella abortus (strain 2308): tilS (Q2YQH6)
- Brucella abortus (strain S19): tilS (B2S7D1)
- Brucella abortus biovar 1 (strain 9-941): tilS (Q57BI8)
- Brucella anthropi (strain ATCC 49188 / DSM 6882 / CCUG 24695 / JCM 21032 / LMG 3331 / NBRC 15819 / NCTC 12168 / Alc 37) (Ochrobactrum anthropi): tilS (A6WY85)
- Brucella canis (strain ATCC 23365 / NCTC 10854 / RM-666): tilS (A9M7J1)
- Brucella melitensis biotype 1 (strain ATCC 23456 / CCUG 17765 / NCTC 10094 / 16M): tilS (Q8YIV0)
- Brucella melitensis biotype 2 (strain ATCC 23457): tilS (C0REV5)
- Brucella ovis (strain ATCC 25840 / 63/290 / NCTC 10512): tilS (A5VS49)
- Brucella suis (strain ATCC 23445 / NCTC 10510): tilS (A9WWG9)
- Brucella suis biovar 1 (strain 1330): tilS (Q8FZ11)
- Buchnera aphidicola subsp. Acyrthosiphon pisum (strain APS) (Acyrthosiphon pisum symbiotic bacterium): tilS (P57211)
- Buchnera aphidicola subsp. Baizongia pistaciae (strain Bp): tilS (Q89AX3)
- Buchnera aphidicola subsp. Schizaphis graminum (strain Sg): tilS (Q8KA23)
- Burkholderia mallei (strain ATCC 23344): tilS (Q62J40)
- Burkholderia pseudomallei (strain K96243): tilS (Q63ST1)
- Caldanaerobacter subterraneus subsp. tengcongensis (strain DSM 15242 / JCM 11007 / NBRC 100824 / MB4) (Thermoanaerobacter tengcongensis): tilS (Q8R7K9)
- Campylobacter jejuni (strain RM1221): tilS (Q5HSX8)
- Campylobacter jejuni subsp. jejuni serotype O:2 (strain ATCC 700819 / NCTC 11168): tilS (Q9PMK7)
- Caulobacter vibrioides (strain ATCC 19089 / CIP 103742 / CB 15) (Caulobacter crescentus): tilS (Q9A3H7)
- Chaetosphaeridium globosum (Charophycean green alga) (Herposteiron globosum): tilS (Q8M9Y1)
- Chara vulgaris (Common stonewort): tilS (Q1ACK8)
- Chlamydia abortus (strain DSM 27085 / S26/3) (Chlamydophila abortus): tilS (Q5L5B2)
- Chlamydia caviae (strain ATCC VR-813 / DSM 19441 / 03DC25 / GPIC) (Chlamydophila caviae): tilS (Q822B9)
- Chlamydia felis (strain Fe/C-56) (Chlamydophila felis): tilS (Q255L6)
- Chlamydia muridarum (strain MoPn / Nigg): tilS (Q9PL79)
- Chlamydia pneumoniae (Chlamydophila pneumoniae): tilS (Q9Z6R2)
- Chlamydia trachomatis serovar A (strain ATCC VR-571B / DSM 19440 / HAR-13): tilS (Q3KKJ9)
- Chlamydia trachomatis serovar D (strain ATCC VR-885 / DSM 19411 / UW-3/Cx): tilS (O84847)
- Chlamydia trachomatis serovar L2 (strain ATCC VR-902B / DSM 19102 / 434/Bu): tilS (B0B969)
- Chlamydia trachomatis serovar L2b (strain UCH-1/proctitis): tilS (B0BAU8)
- Chlorella vulgaris (Green alga): tilS (O20163)
- Chlorobaculum tepidum (strain ATCC 49652 / DSM 12025 / NBRC 103806 / TLS) (Chlorobium tepidum): tilS (Q8KC15)
- Chromobacterium violaceum (strain ATCC 12472 / DSM 30191 / JCM 1249 / CCUG 213 / NBRC 12614 / NCIMB 9131 / NCTC 9757 / MK): tilS (Q7NT72)
- Clostridioides difficile (strain 630) (Peptoclostridium difficile): tilS (Q181G3)
- Clostridium acetobutylicum (strain ATCC 824 / DSM 792 / JCM 1419 / IAM 19013 / LMG 5710 / NBRC 13948 / NRRL B-527 / VKM B-1787 / 2291 / W): tilS (Q97EB0)
- Clostridium perfringens (strain 13 / Type A): tilS (Q8XHL1)
- Clostridium perfringens (strain ATCC 13124 / DSM 756 / JCM 1290 / NCIMB 6125 / NCTC 8237 / Type A): tilS (Q0TMI0)
- Clostridium tetani (strain Massachusetts / E88): tilS (Q899H5)
- Corynebacterium diphtheriae (strain ATCC 700971 / NCTC 13129 / Biotype gravis): tilS (Q6NF90)
- Corynebacterium efficiens (strain DSM 44549 / YS-314 / AJ 12310 / JCM 11189 / NBRC 100395): tilS (Q8FMG0)
- Corynebacterium glutamicum (strain ATCC 13032 / DSM 20300 / JCM 1318 / BCRC 11384 / CCUG 27702 / LMG 3730 / NBRC 12168 / NCIMB 10025 / NRRL B-2784 / 534): tilS (Q6M2E8)
- Coxiella burnetii (strain RSA 493 / Nine Mile phase I): tilS (Q83BJ9)
- Cutibacterium acnes (strain DSM 16379 / KPA171202) (Propionibacterium acnes): tilS (Q6AB49)
- Cyanidioschyzon merolae (strain NIES-3377 / 10D) (Unicellular red alga): tilS (Q85G85)
- Cyanidium caldarium (Red alga): tilS (Q9TLW9)
- Dehalococcoides mccartyi (strain CBDB1): tilS (Q3ZYX5)
- Deinococcus deserti (strain DSM 17065 / CIP 109153 / LMG 22923 / VCD115): tilS (C1D1Q9)
- Deinococcus radiodurans (strain ATCC 13939 / DSM 20539 / JCM 16871 / CCUG 27074 / LMG 4051 / NBRC 15346 / NCIMB 9279 / VKM B-1422 / R1): tilS (Q9RV23)
- Desulfotalea psychrophila (strain LSv54 / DSM 12343): tilS (Q6AJ19)
- Edwardsiella ictaluri (strain 93-146): tilS (C5B7T0)
- Enterobacter sp. (strain 638): tilS (A4W6T3)
- Enterococcus faecalis (strain ATCC 700802 / V583): tilS (Q839B3)
- Escherichia coli (strain K12): tilS (P52097)
- Escherichia coli O157:H7: tilS (Q8X8W8)
- Escherichia coli O6:H1 (strain CFT073 / ATCC 700928 / UPEC): tilS (Q8FL00)
- Exiguobacterium artemiae (strain DSM 17290 / CCUG 55495 / CIP 109462 / JCM 13490 / 255-15) (Exiguobacterium sibiricum): tilS (B1YGQ4)
- Francisella philomiragia subsp. philomiragia (strain ATCC 25017 / CCUG 19701 / FSC 153 / O#319-036): tilS (B0TYH9)
- Francisella tularensis subsp. holarctica (strain FTNF002-00 / FTA): tilS (A7NB76)
- Francisella tularensis subsp. holarctica (strain LVS): tilS (Q2A488)
- Francisella tularensis subsp. holarctica (strain OSU18): tilS (Q0BMM2)
- Francisella tularensis subsp. mediasiatica (strain FSC147): tilS (B2SG31)
- Francisella tularensis subsp. novicida (strain ATCC 15482 / CCUG 33449 / U112): tilS (A0Q7B6)
- Francisella tularensis subsp. tularensis (strain FSC 198): tilS (Q14H05)
- Francisella tularensis subsp. tularensis (strain SCHU S4 / Schu 4): tilS (Q5NFK3)
- Francisella tularensis subsp. tularensis (strain WY96-3418): tilS (A4IXE6)
- Fusobacterium nucleatum subsp. nucleatum (strain ATCC 25586 / DSM 15643 / BCRC 10681 / CIP 101130 / JCM 8532 / KCTC 2640 / LMG 13131 / VPI 4355): tilS (Q8RHN5)
- Gemmatimonas aurantiaca (strain DSM 14586 / JCM 11422 / NBRC 100505 / T-27): tilS (C1A873)
- Geobacillus kaustophilus (strain HTA426): tilS (Q5L3T3)
- Geobacter sulfurreducens (strain ATCC 51573 / DSM 12127 / PCA): tilS (Q74C65)
- Gloeobacter violaceus (strain ATCC 29082 / PCC 7421): tilS (Q7NNL0)
- Gluconobacter oxydans (strain 621H) (Gluconobacter suboxydans): tilS (Q5FQB6)
- Gracilaria tenuistipitata var. liui (Red alga): tilS (Q6B8L1)
- Haemophilus ducreyi (strain 35000HP / ATCC 700724): tilS (Q7VPN7)
- Haemophilus influenzae (strain 86-028NP): tilS (Q4QND8)
- Haemophilus influenzae (strain ATCC 51907 / DSM 11121 / KW20 / Rd): tilS (P44689)
- Haemophilus influenzae (strain PittEE): tilS (A5UA84)
- Haemophilus influenzae (strain PittGG): tilS (A5UGS0)
- Halalkalibacterium halodurans (strain ATCC BAA-125 / DSM 18197 / FERM 7344 / JCM 9153 / C-125) (Bacillus halodurans): tilS (Q9KGH8)
- Hamiltonella defensa subsp. Acyrthosiphon pisum (strain 5AT): tilS (C4K338)
- Helicobacter hepaticus (strain ATCC 51449 / 3B1): tilS (Q7VGR5)
- Helicobacter pylori (strain ATCC 700392 / 26695) (Campylobacter pylori): tilS (O25428)
- Helicobacter pylori (strain J99 / ATCC 700824) (Campylobacter pylori J99): tilS (Q9ZLB5)
- Helicosporidium sp. subsp. Simulium jonesii (Green alga): tilS (Q2EEX9)
- Heliobacterium mobile (Heliobacillus mobilis): tilS (Q9ZGE2)
- Histophilus somni (strain 129Pt) (Haemophilus somnus): tilS (Q0I3D1)
- Histophilus somni (strain 2336) (Haemophilus somnus): tilS (B0UUD3)
- Hydrogenovibrio crunogenus (strain DSM 25203 / XCL-2) (Thiomicrospira crunogena): tilS (Q31G65)
- Hyphomonas neptunium (strain ATCC 15444): tilS (Q0C5V2)
- Idiomarina loihiensis (strain ATCC BAA-735 / DSM 15497 / L2-TR): tilS (Q5R0Q7)
- Lactiplantibacillus plantarum (strain ATCC BAA-793 / NCIMB 8826 / WCFS1) (Lactobacillus plantarum): tilS (Q88Z33)
- Lactobacillus gasseri (strain ATCC 33323 / DSM 20243 / BCRC 14619 / CIP 102991 / JCM 1131 / KCTC 3163 / NCIMB 11718 / NCTC 13722 / AM63): tilS (Q046D9)
- Lactobacillus johnsonii (strain CNCM I-12250 / La1 / NCC 533): tilS (Q74LA3)
- Lactococcus lactis subsp. lactis (strain IL1403) (Streptococcus lactis): tilS (Q9CJH4)
- Legionella pneumophila (strain Lens): tilS (Q5WYB4)
- Legionella pneumophila (strain Paris): tilS (Q5X6W4)
- Legionella pneumophila subsp. pneumophila (strain Philadelphia 1 / ATCC 33152 / DSM 7513): tilS (Q5ZXE5)
- Leifsonia xyli subsp. xyli (strain CTCB07): tilS (Q6ACP8)
- Leptospira borgpetersenii serovar Hardjo-bovis (strain JB197): tilS (Q04W48)
- Leptospira borgpetersenii serovar Hardjo-bovis (strain L550): tilS (Q04XC4)
- Leptospira interrogans serogroup Icterohaemorrhagiae serovar Lai (strain 56601): tilS (Q8F9P6)
- Leptospira interrogans serogroup Icterohaemorrhagiae serovar copenhageni (strain Fiocruz L1-130): tilS (Q72W10)
- Listeria innocua serovar 6a (strain ATCC BAA-680 / CLIP 11262): tilS/hprT (Q92F56)
- Listeria monocytogenes serotype 4b (strain F2365): tilS/hprT (Q724J4)
- Listeria monocytogenes serovar 1/2a (strain ATCC BAA-679 / EGD-e): tilS/hprT (Q8YAC7)
- Malacoplasma penetrans (strain HF-2) (Mycoplasma penetrans): tilS (Q8EWQ7)
- Mannheimia succiniciproducens (strain KCTC 0769BP / MBEL55E): tilS (Q65UE9)
- Mesomycoplasma hyopneumoniae (strain 232) (Mycoplasma hyopneumoniae): tilS (Q601M6)
- Mesoplasma florum (strain ATCC 33453 / NBRC 100688 / NCTC 11704 / L1) (Acholeplasma florum): tilS (Q6F0E4)
- Mesorhizobium japonicum (strain LMG 29417 / CECT 9101 / MAFF 303099) (Mesorhizobium loti (strain MAFF 303099)): tilS (Q98F87)
- Mesostigma viride (Green alga): tilS (Q9MUR3)
- Methylibium petroleiphilum (strain ATCC BAA-1232 / LMG 22953 / PM1): tilS (A2SIL9)
- Methylobacterium nodulans (strain LMG 21967 / CNCM I-2342 / ORS 2060): tilS (B8IP16)
- Methylobacterium sp. (strain 4-46): tilS (B0UGN1)
- Methylococcus capsulatus (strain ATCC 33009 / NCIMB 11132 / Bath): tilS (Q607F5)
- Mycobacterium bovis (strain ATCC BAA-935 / AF2122/97): tilS (P67152)
- Mycobacterium leprae (strain TN): tilS (O69538)
- Mycobacterium tuberculosis (strain ATCC 25618 / H37Rv): tilS (P9WG53)
- Mycobacterium tuberculosis (strain CDC 1551 / Oshkosh): tilS (P9WG52)
- Mycolicibacterium paratuberculosis (strain ATCC BAA-968 / K-10) (Mycobacterium paratuberculosis): tilS (Q744A3)
- Mycoplasma mycoides subsp. mycoides SC (strain CCUG 32753 / NCTC 10114 / PG1): tilS (Q6MUI9)
- Mycoplasmoides gallisepticum (strain R(low / passage 15 / clone 2)) (Mycoplasma gallisepticum): tilS (Q7NAI9)
- Mycoplasmoides genitalium (strain ATCC 33530 / DSM 19775 / NCTC 10195 / G37) (Mycoplasma genitalium): tilS (P47330)
- Mycoplasmoides pneumoniae (strain ATCC 29342 / M129 / Subtype 1) (Mycoplasma pneumoniae): tilS (P75549)
- Mycoplasmopsis pulmonis (strain UAB CTIP) (Mycoplasma pulmonis): tilS (Q98PE3)
- Neisseria gonorrhoeae (strain ATCC 700825 / FA 1090): tilS (Q5F8F6)
- Neisseria meningitidis serogroup A / serotype 4A (strain DSM 15465 / Z2491): tilS (Q9JUE9)
- Neisseria meningitidis serogroup B (strain ATCC BAA-335 / MC58): tilS1 (Q4W568)
- Nephroselmis olivacea (Green alga): tilS (Q9T390)
- Nitratidesulfovibrio vulgaris (strain ATCC 29579 / DSM 644 / CCUG 34227 / NCIMB 8303 / VKM B-1760 / Hildenborough) (Desulfovibrio vulgaris): tilS (Q72C25)
- Nitrosomonas europaea (strain ATCC 19718 / CIP 103999 / KCTC 2705 / NBRC 14298): tilS (Q82VP4)
- Nocardia farcinica (strain IFM 10152): tilS (Q5Z2W1)
- Nostoc sp. (strain PCC 7120 / SAG 25.82 / UTEX 2576): tilS (Q8YYB8)
- Novosphingobium aromaticivorans (strain ATCC 700278 / DSM 12444 / CCUG 56034 / CIP 105152 / NBRC 16084 / F199): tilS (Q2GC97)
- Oceanobacillus iheyensis (strain DSM 14371 / CIP 107618 / JCM 11309 / KCTC 3954 / HTE831): tilS (Q8EU18)
- Onion yellows phytoplasma (strain OY-M): tilS (Q6YR87)
- Orientia tsutsugamushi (strain Boryong) (Rickettsia tsutsugamushi): tilS (A5CFP2)
- Orientia tsutsugamushi (strain Ikeda) (Rickettsia tsutsugamushi): tilS (B3CUJ5)
- Parabacteroides distasonis (strain ATCC 8503 / DSM 20701 / CIP 104284 / JCM 5825 / NCTC 11152): tilS (A6LBU3)
- Parasynechococcus marenigrum (strain WH8102): tilS (Q7UA26)
- Pasteurella multocida (strain Pm70): tilS (Q9CNY2)
- Pectobacterium atrosepticum (strain SCRI 1043 / ATCC BAA-672) (Erwinia carotovora subsp. atroseptica): tilS (Q6D8C5)
- Persephonella marina (strain DSM 14350 / EX-H1): tilS (C0QU23)
- Petrotoga mobilis (strain DSM 10674 / SJ95): tilS (A9BJK2)
- Photobacterium profundum (strain SS9): tilS (Q6LN41)
- Photorhabdus laumondii subsp. laumondii (strain DSM 15139 / CIP 105565 / TT01) (Photorhabdus luminescens subsp. laumondii): tilS (Q7N8N0)
- Polaromonas naphthalenivorans (strain CJ2): tilS (A1VRB1)
- Porphyra purpurea (Red seaweed) (Ulva purpurea): tilS (P51383)
- Porphyromonas gingivalis (strain ATCC 33277 / DSM 20709 / CIP 103683 / JCM 12257 / NCTC 11834 / 2561): tilS (B2RMB4)
- Porphyromonas gingivalis (strain ATCC BAA-308 / W83): tilS (Q7MTC4)
- Prochlorococcus marinus (strain MIT 9313): tilS (Q7V987)
- Prochlorococcus marinus (strain NATL1A): tilS (A2C5B5)
- Prochlorococcus marinus (strain NATL2A): tilS (Q46ID9)
- Prochlorococcus marinus (strain SARG / CCMP1375 / SS120): tilS (Q7V9L9)
- Prochlorococcus marinus subsp. pastoris (strain CCMP1986 / NIES-2087 / MED4): tilS (Q7UZL1)
- Proteus mirabilis (strain HI4320): tilS (B4F252)
- Protochlamydia amoebophila (strain UWE25): tilS (Q6MDI6)
- Pseudomonas aeruginosa (strain ATCC 15692 / DSM 22644 / CIP 104116 / JCM 14847 / LMG 12228 / 1C / PRS 101 / PAO1): tilS (Q9HXZ3)
- Pseudomonas fluorescens (strain Pf0-1): tilS (Q3KH95)
- Pseudomonas putida (strain ATCC 47054 / DSM 6125 / CFBP 8728 / NCIMB 11950 / KT2440): tilS (Q88MG3)
- Pseudomonas syringae pv. tomato (strain ATCC BAA-871 / DC3000): tilS (Q886M6)
- Pseudothermotoga lettingae (strain ATCC BAA-301 / DSM 14385 / NBRC 107922 / TMO) (Thermotoga lettingae): tilS (A8F7F8)
- Psychrobacter sp. (strain PRwf-1): tilS (A5WCA0)
- Pyropia yezoensis (Susabi-nori) (Porphyra yezoensis): tilS (Q1XDA4)
- Ralstonia nicotianae (strain ATCC BAA-1114 / GMI1000) (Ralstonia solanacearum): tilS (Q8Y074)
- Rhizobium meliloti (strain 1021) (Ensifer meliloti) (Sinorhizobium meliloti): tilS (Q92JY3)
- Rhodococcus erythropolis (strain PR4 / NBRC 100887): tilS (C0ZNS6)
- Rhodococcus jostii (strain RHA1): tilS (Q0S8E7)
- Rhodococcus opacus (strain B4): tilS (C1BA63)
- Rhodopirellula baltica (strain DSM 10527 / NCIMB 13988 / SH1): tilS (Q7UNE1)
- Rhodopseudomonas palustris (strain ATCC BAA-98 / CGA009): tilS (Q6NAQ6)
- Rickettsia africae (strain ESF-5): tilS (C3PM75)
- Rickettsia akari (strain Hartford): tilS (A8GLX9)
- Rickettsia bellii (strain OSU 85-389): tilS (A8GY99)
- Rickettsia bellii (strain RML369-C): tilS (Q1RGN9)
- Rickettsia conorii (strain ATCC VR-613 / Malish 7): tilS (Q92JK0)
- Rickettsia felis (strain ATCC VR-1525 / URRWXCal2) (Rickettsia azadi): tilS (Q4UN67)
- Rickettsia massiliae (strain Mtu5): tilS (A8F0E8)
- Rickettsia peacockii (strain Rustic): tilS (C4K162)
- Rickettsia prowazekii (strain Madrid E): tilS (Q9ZEA3)
- Rickettsia rickettsii (strain Iowa): tilS (B0BVY4)
- Rickettsia rickettsii (strain Sheila Smith): tilS (A8GQJ7)
- Rickettsia typhi (strain ATCC VR-144 / Wilmington): tilS (Q68XR8)
- Ruegeria pomeroyi (strain ATCC 700808 / DSM 15171 / DSS-3) (Silicibacter pomeroyi): tilS (Q5LNU7)
- Salinispora arenicola (strain CNS-205): tilS (A8M8I3)
- Salinispora tropica (strain ATCC BAA-916 / DSM 44818 / JCM 13857 / NBRC 105044 / CNB-440): tilS (A4XCT1)
- Salmonella agona (strain SL483): tilS (B5F8V0)
- Salmonella choleraesuis (strain SC-B67): tilS (Q57T19)
- Salmonella dublin (strain CT_02021853): tilS (B5FJ36)
- Salmonella heidelberg (strain SL476): tilS (B4TK64)
- Salmonella newport (strain SL254): tilS (B4SV18)
- Salmonella paratyphi A (strain ATCC 9150 / SARB42): tilS (Q5PD76)
- Salmonella paratyphi B (strain ATCC BAA-1250 / SPB7): tilS (A9N0U0)
- Salmonella schwarzengrund (strain CVM19633): tilS (B4TYE9)
- Salmonella typhi: tilS (Q8Z996)
- Salmonella typhimurium (strain LT2 / SGSC1412 / ATCC 700720): tilS (Q8ZRN5)
- Serratia proteamaculans (strain 568): tilS (A8GIC1)
- Shewanella oneidensis (strain ATCC 700550 / JCM 31522 / CIP 106686 / LMG 19005 / NCIMB 14063 / MR-1): tilS (Q8EGF9)
- Shewanella woodyi (strain ATCC 51908 / MS32): tilS (B1KNS7)
- Shigella flexneri: tilS (Q7UDQ6)
- Shouchella clausii (strain KSM-K16) (Alkalihalobacillus clausii): tilS (Q5WAE0)
- Solibacter usitatus (strain Ellin6076): tilS (Q01QT2)
- Staphylococcus aureus (strain COL): tilS (Q5HIG6)
- Staphylococcus aureus (strain MRSA252): tilS (Q6GJG2)
- Staphylococcus aureus (strain MSSA476): tilS (Q6GBX9)
- Staphylococcus aureus (strain MW2): tilS (Q8NXZ4)
- Staphylococcus aureus (strain Mu50 / ATCC 700699): tilS (Q99W94)
- Staphylococcus aureus (strain N315): tilS (Q7A7A6)
- Staphylococcus epidermidis (strain ATCC 12228 / FDA PCI 1200): tilS (Q8CQV3)
- Staphylococcus epidermidis (strain ATCC 35984 / DSM 28319 / BCRC 17069 / CCUG 31568 / BM 3577 / RP62A): tilS (Q5HRP5)
- Staurastrum punctulatum (Green alga) (Cosmoastrum punctulatum): tilS (Q32RX0)
- Streptococcus agalactiae serotype III (strain NEM316): tilS (Q8E7Y2)
- Streptococcus agalactiae serotype V (strain ATCC BAA-611 / 2603 V/R): tilS (Q8E2H4)
- Streptococcus equi subsp. equi (strain 4047): tilS (C0MAT4)
- Streptococcus equi subsp. zooepidemicus (strain H70): tilS (C0MC74)
- Streptococcus equi subsp. zooepidemicus (strain MGCS10565): tilS (B4U5H9)
- Streptococcus gordonii (strain Challis / ATCC 35105 / BCRC 15272 / CH1 / DL1 / V288): tilS (A8B000)
- Streptococcus mutans serotype c (strain ATCC 700610 / UA159): tilS (Q8DWM9)
- Streptococcus pneumoniae (strain 70585): tilS (C1C992)
- Streptococcus pneumoniae (strain ATCC 700669 / Spain 23F-1): tilS (B8ZJI9)
- Streptococcus pneumoniae (strain ATCC BAA-255 / R6): tilS (Q8DRP9)
- Streptococcus pneumoniae (strain CGSP14): tilS (B2IQZ8)
- Streptococcus pneumoniae (strain Hungary19A-6): tilS (B1I6Y3)
- Streptococcus pneumoniae (strain JJA): tilS (C1CH91)
- Streptococcus pneumoniae (strain P1031): tilS (C1CN76)
- Streptococcus pneumoniae (strain Taiwan19F-14): tilS (C1CNP4)
- Streptococcus pneumoniae serotype 19F (strain G54): tilS (B5E578)
- Streptococcus pneumoniae serotype 2 (strain D39 / NCTC 7466): tilS (Q04N53)
- Streptococcus pneumoniae serotype 4 (strain ATCC BAA-334 / TIGR4): tilS (Q97TC5)
- Streptococcus pyogenes serotype M1: tilS (Q9A201)
- Streptococcus pyogenes serotype M18 (strain MGAS8232): tilS (Q8P322)
- Streptococcus pyogenes serotype M3 (strain ATCC BAA-595 / MGAS315): tilS (P0DG00)
- Streptococcus pyogenes serotype M3 (strain SSI-1): tilS (P0DG01)
- Streptococcus pyogenes serotype M6 (strain ATCC BAA-946 / MGAS10394): tilS (Q5XEL7)
- Streptococcus sanguinis (strain SK36): tilS (A3CJX7)
- Streptococcus thermophilus (strain ATCC BAA-250 / LMG 18311): tilS (Q5M6K9)
- Streptococcus thermophilus (strain CNRZ 1066): tilS (Q5M217)
- Streptomyces avermitilis (strain ATCC 31267 / DSM 46492 / JCM 5070 / NBRC 14893 / NCIMB 12804 / NRRL 8165 / MA-4680): tilS (Q82EF1)
- Streptomyces coelicolor (strain ATCC BAA-471 / A3(2) / M145): tilS (Q9X8I6)
- Symbiobacterium thermophilum (strain DSM 24528 / JCM 14929 / IAM 14863 / T): tilS (Q67JG9)
- Synechococcus sp. (strain ATCC 27144 / PCC 6301 / SAUG 1402/1) (Anacystis nidulans): tilS (Q5N517)
- Synechococcus sp. (strain JA-2-3B'a(2-13)) (Cyanobacteria bacterium Yellowstone B-Prime): tilS (Q2JJ74)
- Synechococcus sp. (strain JA-3-3Ab) (Cyanobacteria bacterium Yellowstone A-Prime): tilS (Q2JRN8)
- Synechocystis sp. (strain ATCC 27184 / PCC 6803 / Kazusa): tilS (P74192)
- Thermobifida fusca (strain YX): tilS (Q47KU2)
- Thermosipho africanus (strain TCF52B): tilS (B7IFR8)
- Thermosynechococcus vestitus (strain NIES-2133 / IAM M-273 / BP-1): tilS (Q8DIH2)
- Thermotoga maritima (strain ATCC 43589 / DSM 3109 / JCM 10099 / NBRC 100826 / MSB8): tilS (Q9WZ48)
- Thermotoga sp. (strain RQ2): tilS (B1L8R5)
- Thermus thermophilus (strain ATCC 27634 / DSM 579 / HB8): tilS (Q5SI38)
- Thermus thermophilus (strain ATCC BAA-163 / DSM 7039 / HB27): tilS (Q72IF6)
- Treponema denticola (strain ATCC 35405 / DSM 14222 / CIP 103919 / JCM 8153 / KCTC 15104): tilS (Q73N15)
- Treponema pallidum (strain DSM 117211 / Nichols): tilS (O83388)
- Treponema pallidum subsp. pallidum (strain SS14): tilS (B2S2X0)
- Tropheryma whipplei (strain TW08/27) (Whipple's bacillus): tilS (Q83I94)
- Tropheryma whipplei (strain Twist) (Whipple's bacillus): tilS (Q83MT2)
- Tupiella akineta (Green alga) (Pseudendoclonium akinetum): tilS (Q3ZJ89)
- Ureaplasma parvum serovar 3 (strain ATCC 700970): tilS (Q9PR68)
- Vibrio atlanticus (strain LGP32) (Vibrio splendidus (strain Mel32)): tilS (B7VIQ1)
- Vibrio campbellii (strain ATCC BAA-1116): tilS (A7MXZ8)
- Vibrio cholerae serotype O1 (strain ATCC 39315 / El Tor Inaba N16961): tilS (Q9KPX0)
- Vibrio cholerae serotype O1 (strain ATCC 39541 / Classical Ogawa 395 / O395): tilS (A5F623)
- Vibrio cholerae serotype O1 (strain M66-2): tilS (C3LPP6)
- Vibrio parahaemolyticus serotype O3:K6 (strain RIMD 2210633): tilS (Q87MF4)
- Vibrio vulnificus (strain CMCP6): tilS (Q8DBE4)
- Vibrio vulnificus (strain YJ016): tilS (Q7MIH8)
- Wigglesworthia glossinidia brevipalpis: tilS (Q8D2F5)
- Wolbachia pipientis subsp. Culex pipiens (strain wPip): tilS (B3CLY6)
- Wolbachia pipientis wMel: tilS (Q73FR9)
- Wolbachia sp. subsp. Brugia malayi (strain TRS): tilS (Q5GTD2)
- Wolbachia sp. subsp. Drosophila simulans (strain wRi): tilS (C0R4S1)
- Wolinella succinogenes (strain ATCC 29543 / DSM 1740 / CCUG 13145 / JCM 31913 / LMG 7466 / NCTC 11488 / FDC 602W) (Vibrio succinogenes): tilS (Q7MR31)
- Xanthomonas campestris pv. campestris (strain 8004): tilS (Q4UWI7)
- Xanthomonas campestris pv. campestris (strain ATCC 33913 / DSM 3586 / NCPPB 528 / LMG 568 / P 25): tilS (Q8P7L3)
- Xanthomonas citri pv. citri (strain 306): tilS (Q8PIY5)
- Xylella fastidiosa (strain 9a5c): tilS (Q9PFJ8)
- Xylella fastidiosa (strain Temecula1 / ATCC 700964): tilS (Q87BE2)
- Yersinia pestis: tilS (Q8ZH50)
- Yersinia pseudotuberculosis serotype I (strain IP32953): tilS (Q667K7)
- Yersinia pseudotuberculosis serotype O:1b (strain IP 31758): tilS (A7FFI7)
- Zygnema circumcarinatum (Green alga): tilS (Q32RJ9)
- Zymomonas mobilis subsp. mobilis (strain ATCC 31821 / ZM4 / CP4): tilS (Q5NLX8)

This is EC 6.3.4.19, tRNA(Ile)-lysidine synthetase.
Other names: isoleucine-specific transfer ribonucleate lysidine synthetase
Class: Ligases (EC 6.-.-.-) > Forming carbon-nitrogen bonds (EC 6.3.-.-) > Other carbon--nitrogen ligases (EC 6.3.4.-)
Comments:
- The bacterial enzyme modifies the wobble base of the CAU anticodon of tRNA(Ile) at the oxo group in position 2 of cytidine(34).
- This modification determines both codon and amino acid specificities of tRNA(Ile).
